Organism: Bordetella pertussis (strain Tohama I / ATCC BAA-589 / NCTC 13251)

Sub-pathway: N-acetyl-alpha-D-glucosamine 1-phosphate from alpha-D-glucosamine 6-phosphate (route II)
Step 2 of 2: Bifunctional protein GlmU, gene glmU (BP3730), UniProt Q7VT27, EC 2.7.7.23, 2.3.1.157
  alpha-D-glucosamine 1-phosphate + acetyl-CoA = N-acetyl-alpha-D-glucosamine 1-phosphate + CoA + H(+) [RHEA:13725]
  N-acetyl-alpha-D-glucosamine 1-phosphate + UTP + H(+) = UDP-N-acetyl-alpha-D-glucosamine + diphosphate [RHEA:13509]
  Cofactors: Mg(2+)
  Location: Cytoplasm
  Function: Catalyzes the last two sequential reactions in the de novo biosynthetic pathway for UDP-N-acetylglucosamine (UDP-GlcNAc). The C-terminal domain catalyzes the transfer of acetyl group from acetyl coenzyme A to glucosamine-1-phosphate (GlcN-1-P) to produce N-acetylglucosamine-1-phosphate (GlcNAc-1-P), which is converted into UDP-GlcNAc by the transfer of uridine 5-monophosphate (from uridine 5-triphosphate), a reaction catalyzed by the N-terminal domain.
  Evidence for the pathway: by sequence model

Sub-pathway: UDP-N-acetyl-alpha-D-glucosamine from N-acetyl-alpha-D-glucosamine 1-phosphate
Step 1 of 1: Bifunctional protein GlmU, gene glmU (BP3730), UniProt Q7VT27, EC 2.7.7.23, 2.3.1.157
  alpha-D-glucosamine 1-phosphate + acetyl-CoA = N-acetyl-alpha-D-glucosamine 1-phosphate + CoA + H(+) [RHEA:13725]
  N-acetyl-alpha-D-glucosamine 1-phosphate + UTP + H(+) = UDP-N-acetyl-alpha-D-glucosamine + diphosphate [RHEA:13509]
  Cofactors: Mg(2+)
  Location: Cytoplasm
  Function: Catalyzes the last two sequential reactions in the de novo biosynthetic pathway for UDP-N-acetylglucosamine (UDP-GlcNAc). The C-terminal domain catalyzes the transfer of acetyl group from acetyl coenzyme A to glucosamine-1-phosphate (GlcN-1-P) to produce N-acetylglucosamine-1-phosphate (GlcNAc-1-P), which is converted into UDP-GlcNAc by the transfer of uridine 5-monophosphate (from uridine 5-triphosphate), a reaction catalyzed by the N-terminal domain.
  Evidence for the pathway: by sequence model

Pathway: UDP-N-acetyl-alpha-D-glucosamine biosynthesis (nucleotide-sugar biosynthesis) in Bordetella pertussis (strain Tohama I / ATCC BAA-589 / NCTC 13251).
